P4HA1 (Homo sapiens): relations recorded in Recon X
These relations were computed from reaction records, so a cited paper may support only one of the underlying steps.

P4HA1 controls consumption of 2-oxoglutarate(2-) [PMID 214345, 1323838, 2537773, 2543975, 3034602, 3227018 and 17 more]; L-proline [PMID 2543975, 3034602, 12714038].
P4HA1 controls production of succinate(2-) [PMID 214345, 1323838, 2537773, 2543975, 3034602, 3227018 and 17 more]; trans-4-hydroxy-L-proline [PMID 2543975, 3034602, 12714038].
P4HA1 is in a complex with P4HB [PMID 7753822].